Organism: Homo sapiens
Source: DIANA-TarBase

Experimentally supported targets (59):
SEPTIN11, BLOC1S1, NONO, MRPL10, BMPR2, HSF2, CYB561D1, SAMD8, RFX7, EIF4EBP2, SKI, OTUD4, RP1-130H16.18, GPR155, KLHL15, COA1, FBXO11, TNFRSF11B, TRAPPC10, NRIP1, RTF1, TCTN3, PBRM1, HNRNPUL2, CPEB3,
STK38, ZNF12, VARS1, MED28, SLC39A14, SLC36A1, MAP3K4, SNX10, THBS1, PELI1, MAP1B, ZGRF1, PAG1, TAOK1, STAG2, VCL, RC3H2, LDHB, PANK3, MALT1, PITHD1, ZNF281, ENO1, SYPL1, TNPO1,
BCL11A, LCOR, IREB2, FNIP2, EXOC1, POLR2B, ADAM9, SAMD9, SCD

microRNA: hsa-miR-590-5p
